Mir466f-3 (MGI:MGI:3718535)
GO-CAM causal activity model. Organism: Mus musculus.

Annotated activities:
- Mir466f-3 acts causally upstream of or within cellular response to amino acid stimulus (occurs in liver) [direct assay: PMID 20548288]